Ortholog: telomere-associated protein RIF1
KEGG ortholog K11138
Symbol: RIF1

Pathways
* Signaling pathways regulating pluripotency of stem cells (map04550)

Functional classification
* KEGG Orthology (KO) > Brite Hierarchies > Protein families: genetic information processing > DNA replication proteins
* DNA replication proteins > Eukaryotic type > DNA Replication Termination Factors > Other termination factors

Genes in model organisms
* Homo sapiens (human): RIF1
* Mus musculus (house mouse): Rif1
* Rattus norvegicus (rat): Rif1
* Danio rerio (zebrafish): rif1

References
* Xu D et al. Rif1 provides a new DNA-binding interface for the Bloom syndrome complex to maintain normal replication. EMBO J 29:3140-55 (2010) doi:10.1038/emboj.2010.186
* Silverman J et al. Human Rif1, ortholog of a yeast telomeric protein, is regulated by ATM and 53BP1 and functions in the S-phase checkpoint. Genes Dev 18:2108-19 (2004) doi:10.1101/gad.1216004
